# alpha-mannan endo-1,2-alpha-mannanase / glycoprotein endo-alpha-1,2-mannosidase
KEGG ortholog K21132
EC: 3.2.1.198, 3.2.1.130

Functional classification
* KEGG Orthology (KO) > Not Included in Pathway or Brite > Unclassified: metabolism > Enzymes with EC numbers
* Enzymes > 3. Hydrolases > 3.2  Glycosylases > 3.2.1  Glycosidases, i.e. enzymes that hydrolyse O- and S-glycosyl compounds > 3.2.1.130  glycoprotein endo-alpha-1,2-mannosidase
* Enzymes > 3. Hydrolases > 3.2  Glycosylases > 3.2.1  Glycosidases, i.e. enzymes that hydrolyse O- and S-glycosyl compounds > 3.2.1.198  alpha-mannan endo-1,2-alpha-mannanase

Cross-references
* GO: 0004569
* CAZy: GH99

References
* Hakki Z et al. Structural and kinetic dissection of the endo-alpha-1,2-mannanase activity of bacterial GH99 glycoside hydrolases from Bacteroides spp. Chemistry 21:1966-77 (2015) doi:10.1002/chem.201405539
